ModelSEED biochemistry: compounds

tRNA-with-ribothymidine-54 (cpd28594): MetaCyc tRNA-with-ribothymidine-54; reaction: 5-10-Methylenetetrahydrofolate + FADH2 + tRNA-with-uridine-54 <=> FAD + Tetrahydrofolate + tRNA-with-ribothymidine-54 (rxn17435)
tRNAs-with-glutamylated-queuosine (cpd28601): formula C22H27N6O16P2R2, charge -3; SMILES *OP(=O)([O-])OC[C@H]1O[C@@H](n2cc(CNC3C=C[C@H]([NH2+][C@@H](CCC(=O)[O-])C(=O)[O-])[C@@H]3O)c3c(=O)[nH]c(N)nc32)[C@H](O)[C@@H]1OP(=O)([O-])O*; synonyms a tRNA containing glutamylated queuosine; glutamyl-queuosine at position 34 of a tRNAAsp; glutamyl-queuosine34 in tRNAAsp; glutamylated queuosine at position 34 of a tRNAAsp; MetaCyc tRNAs-with-glutamylated-queuosine; reaction: ATP + L-Glutamate + tRNAs-Asp-with-queuosine <=> PPi + AMP + 2 H+ + tRNAs-with-glutamylated-queuosine (rxn26345)
trypsins (cpd28642): MetaCyc trypsins; reaction: H2O + TRYPSINOGENS <=> Peptides + trypsins (rxn18117)
all-trans-undecaprenyl (cpd28644): formula C55H90, charge 0, mass 751.316; synonyms all-trans-undecaprenyl group; MetaCyc undecaprenyl
14-ALPHA-D-GALACTURONIDE (cpd28648): 
(1,4-alpha-D-galacturonide)n-1 (cpd28649): 
(1, 4-beta-D-xylan)n (cpd28650): synonyms 1, 4-beta-D-xylan+1; reaction: UDP-xylose + 14-BETA-D-XYLANS <=> UDP + (1, 4-beta-D-xylan)n (rxn37657)
14-BETA-D-XYLANS (cpd28651): reaction: UDP-xylose + 14-BETA-D-XYLANS <=> UDP + (1, 4-beta-D-xylan)n (rxn37657)
2,3-di-H-dipicolinate (cpd28652): formula C7H7NO4, charge 0, mass 169.137; synonyms 2,3-dihydrodipicolinate; L-2,3-dihydrodipicolinate; dihydrodipicolinate
2-amino-3-carboxymuconate semialdehyde (cpd28653): formula C7H7NO5, charge 0, mass 185.136; synonyms 2-amino-3-carboxymuconate-6-semialdehyde; ACS
2-deoxyglucose (cpd28654): formula C6H12O5, charge 0, mass 164.158
2-hydroxymalonate (cpd28655): formula C3H2O5, charge 0, mass 118.046; synonyms tartronate
23-dihydrodipicolinate (cpd28657): formula C7H7NO4, charge 0, mass 169.137
3,4-dihydrobenzoic acid (cpd28658): formula C7H6O4, charge 0, mass 154.122; synonyms 3,4-dihydroxybenzoate; Pca; protocatechuate; protocatechuic acid
3-acetoacetyl-CoA (cpd28659): formula C25H40N7O18P3S, charge 0, mass 851.608
3-amino-propanal (cpd28660): formula C3H7NO, charge 0, mass 73.094
3-HYDROXYACYL-COA (cpd28661): reaction: 3-HYDROXYACYL-COA <=> H2O + TRANS-D2-ENOYL-COA (rxn28355)
3-Hydroxy-Flavonoids (cpd28662): reaction: NADPH + O2 + Flavonoids <=> H2O + NADP + 3-Hydroxy-Flavonoids (rxn27857)
3-OHMYRISTOYL-ACP (cpd28663): 
3,5,7,3',4'-pentahydroflavone (cpd28664): formula C15H10O7, charge 0, mass 302.24
3-hydroxy-3-(4-hydroxy-3-methoxyphenyl)propionyl-CoA (cpd28665): formula C31H46N7O20P3S, charge 0, mass 961.721; synonyms 4-hydroxy-3-methoxyphenyl-beta-hydroxypropionyl-CoA
4-O-methylflavonoids (cpd28666): 
5,10-methenyl-THF (cpd28667): formula C20H22N7O6, charge 0, mass 456.437; synonyms 5,10-methenyltetrahydrofolate; CH-THF; anhydroleucovorin; methenyl-H4F; methenyl-THF; methenyl-tetrahydrofolate; n5-n10-CH-THF; n5-n10-methenyltetrahydrofolate
510-methenyl-thf (cpd28668): formula C20H22N7O6, charge 0, mass 456.437
55-DITHIO-BIS2-NITROBENZOIC-ACID (cpd28669): formula C14H8N2O8S2, charge 0, mass 396.346
(5Z,13E)-(15S)-11-alpha,15-dihydroxy-9-oxoprosta-5,13-dienoate (cpd28670): formula C20H32O5, charge 0, mass 352.47; reaction: H+ + Prostaglandin H2 <=> (5Z,13E)-(15S)-11-alpha,15-dihydroxy-9-oxoprosta-5,13-dienoate (rxn28092)
6-(alpha-D-glucosaminyl)-1D-myo-inositol (cpd28671): formula C12H24NO10, charge 0, mass 342.322
6-DIAZO-5-OXO-L-NORLEUCINE (cpd28672): formula C6H10N3O3, charge 0, mass 171.155
7,8-dihydropteroate (cpd28673): formula C14H14N6O3, charge 0, mass 314.303; synonyms H2Pte; dihydropterate; dihydropteroate
7-METHYLGUANOSINE-ETCETERA-POLYNUCLEOTID (cpd28674): reaction: H2O + 7-METHYLGUANOSINE-ETCETERA-POLYNUCLEOTID <=> 7-Methylguanosine 5'-phosphate + Polynucleotide-Holder (rxn27975)
7,8-dihydropteroate (cpd28675): formula C14H14N6O3, charge 0, mass 314.303; synonyms H2Pte; dihydropterate; dihydropteroate
8-methoxyfuranocoumarin (cpd28678): formula C12H8O4, charge 0, mass 216.193; synonyms methoxsalen; o-methylxanthotoxol; xanthotoxin; reaction: 8-methoxyfuranocoumarin <=> 5-Hydroxyxanthotoxin (rxn28480)
A-FATTY-ALCOHOL (cpd28680): 
A-GLYCOPROTEIN-WITH-THE-OLIGOSACCHARIDE- (cpd28681): 
A-PHOSPHOPROTEIN (cpd28682): 
ACETOACETYL-S-ACP (cpd28684): 
AgNO3 (cpd28685): formula AgNO3, charge 0, mass 169.875; synonyms argenti nitras; argerol; lunar caustic; nitric acid, silver(1+) salt; silver mononitrate; silver nitrate
ALAS-MONOMER (cpd28686): reaction: L-Alanine + ALAS-MONOMER <=> CPLX0-7541 (rxn28674)
ALLO-THR (cpd28687): formula C4H9NO3, charge 0, mass 119.0; SMILES CC(O)C([NH3+])C(=O)[O-]; InChIKey AYFVYJQAPQTCCC-UHFFFAOYSA-N; synonyms DL-allothreonine; allothreonine; MetaCyc ALLO-THR; reaction: ALLO-THR <=> Glycine + Acetaldehyde (rxn28676)
AMP-NH2 (cpd28688): formula C10H14N6O6P, charge -1, mass 346.0; synonyms adenosine-5'-monophosphoramidate
another strange group (cpd28689): formula CH4NOP, charge 0, mass 77.022
ATOC-MONOMER (cpd28692): reaction: ATOC-MONOMER + PHOSPHO-ATOS <=> ATOS-MONOMER + PHOSPHO-ATOC (rxn27726)
All-ACPs (cpd28696): synonyms an acyl carrier protein; reaction: Malonyl-acyl-carrierprotein- + Acetyl-ACP <=> CO2 + Acetoacetyl-ACP + All-ACPs (rxn27545)
BAER-MONOMER (cpd28699): reaction: BAER-MONOMER + PHOSPHO-BAES <=> BAES-MONOMER + PHOSPHO-BAER (rxn27729)
BASR-MONOMER (cpd28702): reaction: BASR-MONOMER + PHOSPHO-BASS <=> BASS-MONOMER + PHOSPHO-BASR (rxn27733)
benzyl-glucosinolate (cpd28704): formula C14H18NO9S2, charge 0, mass 409.425; synonyms glucotropaeolin
BETA-HYDROXY-CIS-DELTA5-DODECENOYL-ACP (cpd28705): 
BETA-HYDROXYDECANOYL-ACP (cpd28706): 
BETA-KETO-CIS-DELTA5-DODECENOYL-ACP (cpd28707): 
BIOTINLIG-MONOMER (cpd28708): reaction: bio-5'-AMP + BIOTINLIG-MONOMER <=> MONOMER-48 (rxn28123)
BOUND-TORT (cpd28709): reaction: (CH3)3NO + TORT-MONOMER <=> BOUND-TORT (rxn29016)
Beta-Aspartyl-Peptides (cpd28710): formula C6H8N2O4R2, charge 0; SMILES *C(=O)C(*)NC(=O)C[C@H]([NH3+])C(=O)[O-]; synonyms a [peptide] with N-terminal beta aspartate; MetaCyc Beta-Aspartyl-Peptides; reaction: H2O + Beta-Aspartyl-Peptides <=> L-Aspartate + N-Terminal amino acid (rxn41478)
C-Terminal-Amino-Acids (cpd28712): 
3'-hydroxyformononetin (cpd28714): formula C16H12O5, charge 0, mass 284.268; synonyms calycosin
chlorophyllide (cpd28718): formula C35H34MgN4O5, charge 0, mass 614.982; synonyms chlorophyllide a; reaction: H2O + Chlorophyll <=> Phytol + chlorophyllide (rxn27764)
CIS-DELTA3-DECENOYL-ACP (cpd28719): reaction: TRANS-D2-DECENOYL-ACP <=> CIS-DELTA3-DECENOYL-ACP (rxn29017)
CIS-DELTA5-DODECENOYL-ACP (cpd28720): 
CIS-TRANS-POLYISOPRENYL-PP (cpd28721): 
4-coumaroyl-CoA (cpd28722): formula C30H42N7O18P3S, charge 0, mass 913.679; synonyms coumaroyl-CoA; p-coumaryl-CoA
xyloglucan with galactose (cpd28723): formula C45H76O39, charge 0, mass 1241.072
xyloglucan with fucose (cpd28724): formula C57H96O51, charge 0, mass 1597.355
Fe(III)-PS (cpd28725): synonyms Fe(III)-phytosiderophore; iron-PS; iron-phytosiderophore
a diamine (cpd28727): 
6, 7-dihydroxycoumarin (cpd28736): formula C9H6O4, charge 0, mass 178.144
2-demethyl-plastoquinol (cpd28737): formula C52H80O2, charge 0, mass 736.0; reaction: S-Adenosyl-L-methionine + H+ + 2-demethyl-plastoquinol <=> S-Adenosyl-homocysteine + plastoquinol A (rxn28962)
alpha-monothioglycerol (cpd28740): 
dithiolthreitol (cpd28741): 
MnCl2 (cpd28742): 
ZnSO4 (cpd28743): 
CPD-12666 (cpd28744): 
3,4-DHBA (cpd28745): formula C7H6O4, charge 0, mass 154.122; synonyms 3,4-dihydroxybenzoate; 3,4-dihydroxybenzoic acid; 4,5-dihydroxybenzoic acid; 4-carboxy-1,2-dihydroxybenzene; benzoic acid, 3,4-dihydroxy-; catechol-4-carboxylic acid; protocatechuate; protocatechuic acid
para-nitrophenyl phosphate (cpd28746): formula C6H4NO6P, charge -2, mass 219.0
CPD-12999 (cpd28747): 
dihomo gamma-linolenoyl-CoA (cpd28752): formula C41H64N7O17P3S, charge 0, mass 1051.975; reaction: H2O + dihomo gamma-linolenoyl-CoA <=> CoA + H+ + 8,11,14-Icosatrienoate (rxn28222)
2-dehydro-3-deoxy-D-pentonate (cpd28757): formula C5H7O5, charge 0, mass 148.115; synonyms 2-dehydro-3-deoxy-D-xylonate
(+)-bornane-2,5-dione (cpd28759): formula C10H14O2, charge 0, mass 166.0; synonyms (1R)-bornane-2,5-dione; 2,5-diketocamphane; bornanedione
1-butanone, 4-(methylamino)-1-(3-pyridinyl)- (cpd28760): formula C10H15N2O, charge 1, mass 178.0; synonyms 4-(methylamino)-1-(3-pyridyl)-1-butanone; pseudooxynicotine; reaction: 1-butanone, 4-(methylamino)-1-(3-pyridinyl)- <=> 3-succinoylpyridine (rxn28878)
3-succinoylpyridine (cpd28761): formula C9H8NO3, charge -1, mass 179.0; synonyms 4-oxo-4-(3-pyridyl)-butanoate; 4-oxo-4-(3-pyridyl)-butanoic acid; gamma-oxo-3-pyridinebutanoate; gamma-oxo-3-pyridinebutanoic acid; reaction: 1-butanone, 4-(methylamino)-1-(3-pyridinyl)- <=> 3-succinoylpyridine (rxn28878)
CPD-3401 (cpd28762): formula C16H14O5, charge 0, mass 286.284
(2,1-beta-D-fructan) (cpd28763): synonyms inulin
ketoconazol (cpd28764): formula C26H31N4O4, charge 1, mass 463.0
5-hydroxy-1,4-naphthoquinone (cpd28765): formula C10H3O3, charge 0, mass 171.132; synonyms juglone
(S)-3-Hydroxy-3-methylglutarate (cpd28770): formula C6H10O5, charge 0, mass 162.142; synonyms (S)-3-Hydroxy-3-methylglutaric acid; (S)-Meglutol
KSCN (cpd28772): formula CKNS, charge 0, mass 97.176; synonyms potassium thiocyanate
CPD-6969 (cpd28774): formula C15H16N2O2, charge 0, mass 256.304
CPD-7020 (cpd28775): formula C2H5NO3, charge 0, mass 91.066
CPD-7049 (cpd28776): formula C7H3NO4, charge 0, mass 165.105
3-alpha,7-alpha,12-alpha-trihydroxy-5-beta-cholanoyl-CoA (cpd28777): reaction: Propionyl-CoA + 3-alpha,7-alpha,12-alpha-trihydroxy-5-beta-cholanoyl-CoA <=> CoA + 3alpha,7alpha,12alpha-Trihydroxy-5beta-24-oxocholestanoyl-CoA (rxn27505)
(3S,5R,6R)-5,6-dihydroxy-6,7-didehydro-5,6-dihydro-12'-apo-beta-caroten-12'-al (cpd28778): reaction: O2 + 9'-cis-Neoxanthin <=> Xanthoxin + (3S,5R,6R)-5,6-dihydroxy-6,7-didehydro-5,6-dihydro-12'-apo-beta-caroten-12'-al (rxn28378)
CPD-7382 (cpd28779): formula C6H9O3, charge 0, mass 129.135
a methylated acceptor (cpd28780): 
a non methylated acceptor (cpd28781): 
(-)-linalool (cpd28782): formula C10H18O, charge 0, mass 154.252; synonyms (R)-linalol; (R)-linalool; linaloöl
NiSO4 (cpd28783): formula NiO4S, charge 0, mass 154.758; synonyms nickel sulphate
galactosyl sequoyitol (cpd28784): formula C13H24O11, charge 0, mass 356.326
1-deoxygalactonojirimycin (cpd28785): formula C6H13NO4, charge 0, mass 163.173
cPMP (cpd28786): formula C10H13N5O8P, charge 0, mass 362.215; synonyms cyclic pyranopterin monophosphate; precursor Z
xyloglucan oligosaccharide (cpd28788): 
a dinucleotide (cpd28789): formula C10H18O13P2R2, charge 0
manganese chloride (cpd28790): formula Cl2Mn, charge 0, mass 125.844
beta-D-glucuronosyl-(1->3)-beta-D-galactosyl-(1->3)-beta-D-galactosyl-(1->4)-beta-D-xylosyl-proteoglycan (cpd28791): 
CPD-8650 (cpd28792): formula C9H10NO6, charge 0, mass 229.189
CPD-8743 (cpd28793): formula C15H24, charge 0, mass 204.0; reaction: Farnesyldiphosphate <=> PPi + CPD-8743 (rxn28402)
alpha-selinene (cpd28794): formula C15H24, charge 0, mass 204.0
N-acetyl-beta-D-glucosaminyl group (cpd28795): formula C8H15NO6, charge 0, mass 220.225
TDP-glucose (cpd28796): formula C16H24N2O16P2, charge 0
oligomeric urushiol (cpd28798): formula C21H30O2, charge 0, mass 949.448; reaction: Urushiol III + 3 H2 + Semidione <=> oligomeric urushiol (rxn28423)
(+)-heliannuol D (cpd28805): formula C15H22O3, charge 0, mass 250.337; synonyms (5R)-2-(2-hydroxypropan-2-yl)-5,8-dimethyl-2,3,4,5-tetrahydro-1-benzoxepin-7-ol; 7R,10R-heliannae-5,11-diol; reaction: (-)-curcuhydroquinone <=> (+)-heliannuol D (rxn28450)